CAMK2 (CAMK-II (A-B-G-D))
Signalling relations curated in SPIKE. Organism: Homo sapiens.
Serine/Threonine protein kinase Ca(2+)/calmodulin-dependent protein kinase subfamily.

- Complex with members: CAMK2B, CAMK2D, CAMK2A, CAMK2G
- Upstream: Ca/CaM activates (+) CAMK2 by physical interaction, acting on CAMK2B [Anderson 2009, PMID 19422097]
- Downstream: CAMK2 inhibits (-) HDAC4 by phosphorylation [Backs 2006, PMID 16767219]
- Downstream: CAMK2 activates (+) Class II HDACs  by mrna stability, acting on HDAC9 [Anderson 2009, PMID 19422097]
- Downstream: CAMK2 activates (+) NFATs by hydroxylation [George 2008, PMID 18296599]
- Downstream: CAMK2 activates (+) MAP3K7 by phosphorylation [Sugimura 2010, PMID 21181886] [Ishitani 2003, PMID 12482967]